SBML model, repository sybila/biodivine-boolean-models: Cholesterol Regulatory Pathway (part 2 of 2)

Publication: PMID 19025648

BACKGROUND: Qualitative dynamics of small gene regulatory networks have been studied in quite some details both with synchronous and asynchronous analysis. However, both methods have their drawbacks: synchronous analysis leads to spurious attractors and asynchronous analysis lacks computational efficiency, which is a problem to simulate large networks. We addressed this question through the analysis of a major biosynthesis pathway. Indeed the cholesterol synthesis pathway plays a pivotal role in dislypidemia and, ultimately, in cancer through intermediates such as mevalonate, farnesyl pyrophosphate and geranyl geranyl pyrophosphate, but no dynamic model of this pathway has been proposed until now. RESULTS: We set up a computational framework to dynamically analyze large biological networks. This framework associates a classical and computationally efficient synchronous Boolean analysis with a newly introduced method based on Markov chains, which identifies spurious cycles among the results of the synchronous simulation. Based on this method, we present here the results of the analysis of the cholesterol biosynthesis pathway and its physiological regulation by the Sterol Response Element Binding Proteins (SREBPs), as well as the modeling of the action of statins, inhibitor drugs, on this pathway. The in silico experiments show the blockade of the cholesterol endogenous synthesis by statins and its regulation by SREPBs, in full agreement with the known biochemical features of the pathway. CONCLUSION: We believe that the method described here to identify spurious cycles opens new routes to compute large and biologically relevant models, thanks to the computational efficiency of synchronous simulation. Furthermore, to the best of our knowledge, we present here the first dynamic systems biology model of the human cholesterol pathway and several of its key regulatory control elements, hoping it would provide a good basis to perform in silico experiments and confront the resulting properties with published and experimental data. The model of the cholesterol pathway and its regulation, along with Boolean formulae used for simulation are available on our web site http://Bioinformaticsu613.free.fr. Graphical results of the simulation are also shown online. The SBML model is available in the BioModels database http://www.ebi.ac.uk/biomodels/ with submission ID: MODEL0568648427.

- Squaline: symbol S_24; initial 0; levels 0-1. Squalene Molecular Formula: C
- Cyp51_RNA: symbol S_25; initial 0; levels 0-1. Transcript of CYP51A1 cytochrome P450, family 51, subfamily A, polypeptide 1 [&nbs
- Mevalonyl_pyrophosphate: symbol S_26; initial 0; levels 0-1. 5-diphosphomevalonic acid Molecular Formula: C
- SREBP_SCAP: symbol S_27; initial 0; levels 0-1. Complex of SREBP (mostly SREBP2 but to a lesser degree SREBP1) and SCAP: Sterol regulatory element-binding protein 1(Homo sapiens), UniProt ID: P36956 Sterol regulatory element-binding protein 2 (Homo sapines),
- Acetyl_CoA_acetyltransferase_gene: symbol S_28; initial 0; levels 0-1. Gene that transcribes acetyl coenzyme A transferase. There are two forms of acetyl coenzyme A transferase, mitochondrial and cytosolic. Mitochondrial: ACAT1
- Lanosterol: symbol S_29; initial 0; levels 0-1. Lanosterol Molecular Formula: C
- Cyp51: symbol S_30; initial 0; levels 0-1. Lanosterol 14-alpha demethylase UniProt ID: Q16850
- HMG_CoA_Reductase: symbol S_31; initial 0; levels 0-1. 3-hydroxy-3-methylglutaryl-coenzyme A reductase UniProt ID: P04035
- HMG_CoA_Synthase_RNA: symbol S_32; initial 0; levels 0-1. Transcripts of either of the two genes to produce the two HMG synthase proteins which function in the mitochondria or cytoplasm:
- Geranyl_pyrophosphate: symbol S_33; initial 0; levels 0-1. geranyl diphosphate Molecular Formula: C
- FPP_Synthase_gene: symbol S_34; initial 0; levels 0-1. FDPS farnesyl diphosphate synthase [ Homo sapiens (human) ], Gene ID: 2224

Logical rules
- Septdehydrocholesterol: level 1 if S_29 = 1; otherwise 0
   inputs: Lanosterol (activates)
   Lanosterol activates septdehydrocholesterol [1].
- Desmosterol: level 1 if S_29 = 1; otherwise 0
   inputs: Lanosterol (activates)
   Lanosterol activates desmosterol [1].
- FPP_Synthase_RNA: level 1 if S_34 = 1; otherwise 0
   inputs: FPP_Synthase_gene (activates)
   FPP synthase gene activates FPP synthase RNA [1].
- Dimethyl_allyl_pyrophosphate: level 1 if S_13 = 1; otherwise 0
   inputs: Isopentenyl_pyrophosphate (activates)
   Isopentenyl pyrophosphate activates dimethyl allylpyrophosphate [1].
- Farnesyl_pyrophosphate: level 1 if S_33 = 1 and not (S_11 = 1); otherwise 0
   inputs: Geranyl_pyrophosphate (activates), FPP_Synthase (inhibits)
   Farnesyl pyrophosphate is activated when geranyl pyrophosphate is active and not FPP synthase [1].
- HMG_CoA_Synthase: level 1 if S_32 = 1; otherwise 0
   inputs: HMG_CoA_Synthase_RNA (activates)
   HMG CoA synthase RNA activates HMG CoA synthase [1].
- HMG_CoA_Reductase_gene: level 1 if S_20 = 1; otherwise 0
   inputs: mSREBP (activates)
   Mature SREBP activates HMG CoA reductase gene [1].
- Acetyl_CoA_acetyltransferase_RNA: level 1 if S_28 = 1; otherwise 0
   inputs: Acetyl_CoA_acetyltransferase_gene (activates)
   Acetyl CoA acetyltransferase gene activates its mRNA product [1].
- FPP_Synthase: level 1 if S_3 = 1; otherwise 0
   inputs: FPP_Synthase_RNA (activates)
   FPP synthase RNA activates FPP synthase [1]
- pSREBP: level 1 if S_27 = 1; otherwise 0
   inputs: SREBP_SCAP (activates)
   SREBP SCAP activates premature SREBP [1].
- Isopentenyl_pyrophosphate: level 1 if S_26 = 1; otherwise 0
   inputs: Mevalonyl_pyrophosphate (activates)
   Mevalonyl pyrophosphate actives isopentenyl pyrophosphate [1].
- Cholesterol: level 1 if S_2 = 1 or S_1 = 1; otherwise 0
   inputs: Septdehydrocholesterol (activates), Desmosterol (activates)
   Desmosterol or sepdehydrocholesterol activate cholesterol [1].
- Acetoacetyl_CoA: level 1 if S_8 = 1 and S_18 = 1; otherwise 0
   inputs: Acetyl_CoA_acetyltransferase (activates), Acetyl_CoA (activates)
   Acetyl CoA and acteyl CoA acetyltransferase activate Acetoacetyl CoA [1].
- HMG_CoA_Reductase_RNA: level 1 if S_7 = 1; otherwise 0
   inputs: HMG_CoA_Reductase_gene (activates)
   HMG CoA reductase gene activates HMG CoA reductase [1].
- Insig_SREBP_SCAP: level 1 if not (S_14 = 1); otherwise 0
   inputs: Cholesterol (inhibits)
   Cholesterol is a negative regulator of Insig SREBP-SCAP [1].
- Acetyl_CoA_acetyltransferase: level 1 if S_10 = 1; otherwise 0
   inputs: Acetyl_CoA_acetyltransferase_RNA (activates)
   Acetyl_CoA_acetyltransferase_RNA positively regulates Acetyl_CoA_acetyltransferase [1, 2, 3, 4]
- Cyp51_gene: level 1 if S_20 = 1; otherwise 0
   inputs: mSREBP (activates)
   Mature SREBP activates the cyp 51 gene [1].
- mSREBP: level 1 if S_12 = 1; otherwise 0
   inputs: pSREBP (activates)
   Premature SREBP activates mature SREBP [1].
- Mevalonic_Acid: level 1 if S_22 = 1 and S_31 = 1; otherwise 0
   inputs: HMG_CoA (activates), HMG_CoA_Reductase (activates)
   HMG-CoA reductase and HMG-CoA activates mevalonic acid [1].
- HMG_CoA: level 1 if S_15 = 1 and S_6 = 1 and S_8 = 1; otherwise 0
   inputs: HMG_CoA_Synthase (activates), Acetoacetyl_CoA (activates), Acetyl_CoA (activates)
   Acetoacetyl CoA activates HMG CoA when acetyl CoA and HMG CoA synthase are active [1].
- HMG_CoA_Synthase_gene: level 1 if S_20 = 1; otherwise 0
   inputs: mSREBP (activates)
   Mature SREBP activates HMG CoA synthase gene [4].
- Squaline: level 1 if S_5 = 1; otherwise 0
   inputs: Farnesyl_pyrophosphate (activates)
   Farnesyl pyrophosphate activates squaline [1].
- Cyp51_RNA: level 1 if S_19 = 1; otherwise 0
   inputs: Cyp51_gene (activates)
   The CYP 51 gene activates CYP 51 mRNA [1].
- Mevalonyl_pyrophosphate: level 1 if S_21 = 1; otherwise 0
   inputs: Mevalonic_Acid (activates)
   Mevalonic acid activates mevalonyl pyrophosphate [1].
- SREBP_SCAP: level 1 if S_17 = 1 and not (S_9 = 1); otherwise 0
   inputs: Statins (inhibits), Insig_SREBP_SCAP (activates)
   Insig SREBP-SCAP activates SREBP-SCAP; statins inactivate SREBP-SCAP and dominate over insig SREBP-SCAP [1].
- Acetyl_CoA_acetyltransferase_gene: level 1 if S_20 = 1; otherwise 0
   inputs: mSREBP (activates)
   Mature SREBP activates the acetyl CoA acetyltransferase gene [1].
- Lanosterol: level 1 if S_24 = 1; otherwise 0
   inputs: Squaline (activates)
   Squalene actives lanosterol [1].
- Cyp51: level 1 if S_25 = 1; otherwise 0
   inputs: Cyp51_RNA (activates)
   The cyp 51 mRNA activates the cyp 51 protein [1].
- HMG_CoA_Reductase: level 1 if S_16 = 1 and not (S_9 = 1); otherwise 0
   inputs: Statins (inhibits), HMG_CoA_Reductase_RNA (activates)
   HMG CoA reductase RNA activates HMG CoA reductase; statins deactivates HMG CoA reductase and is dominant over HMG CoA reductase RNA [1].
- HMG_CoA_Synthase_RNA: level 1 if S_23 = 1; otherwise 0
   inputs: HMG_CoA_Synthase_gene (activates)
   HMG synthase gene activates HMG CoA synthase RNA [1].
- Geranyl_pyrophosphate: level 1 if S_13 = 1 or S_4 = 1; otherwise 0
   inputs: Isopentenyl_pyrophosphate (activates), Dimethyl_allyl_pyrophosphate (activates)
   Dimethyl allyl pyrophosphate and isopentenyl pyrophosphate activate geranyl pyrophosphate [1].
- FPP_Synthase_gene: level 1 if S_20 = 1; otherwise 0
   inputs: mSREBP (activates)
   Mature SREBP activates FPP synthase gene [1].